Relations of Homo sapiens MIR6743 in Comparative Toxicogenomics Database, through Pathway Commons

MIR6743 is affected by progesterone [PMID 30328349].